Ataxia, Truncal
Organism: Homo sapiens
Source: DisGeNet, disease

Members (15):
ABCB7, ARCN1, ATP7A, CACNA1A, CACNA2D2, CACNB4, CP, EGR3, GABRA1, GABRA4, HCN1, NPC1, SCN8A, SLC2A1, UROC1